Class: G protein-coupled receptor

Ligands:
- Endogenous: 5-hydroxytryptamine (agonist, full agonist; pKi 8.3; mouse; PMID 8394987)
- Endogenous: 5-hydroxytryptamine (agonist, full agonist; pKi 8.7-9.2; rat; PMID 8394362, 8397408)
- Endogenous: 5-hydroxytryptamine (agonist, full agonist; pKi 8.1-9.6; human; PMID 12527336, 11414657, 9298538, 8226867, 9720804)
- Approved drug: aripiprazole (agonist, partial agonist; pKi 7.8; rat; PMID 10327430)
- Approved drug: bromocriptine (agonist, full agonist; pKi 7.3-8.0; rat; PMID 8394362)
- Approved drug: buspirone (agonist, partial agonist; pKi 6.4; rat; PMID 8397408)
- Approved drug: cisapride (agonist, full agonist; pKi 5.8; mouse; PMID 8394987)
- Approved drug: lisuride (agonist, full agonist; pKi 8.2-9.3; rat; PMID 8394362, 8397408)
- Approved drug: pergolide (agonist, full agonist; pKi 8.3-9.0; rat; PMID 8394362)
- Approved drug: xanomeline (agonist, full agonist; pKi 6.9; human; PMID 9884068)
- Approved drug: amitriptyline (antagonist; pKi 6.4; mouse; PMID 8394987)
- Approved drug: amitriptyline (antagonist; pKi 6.9-7.0; rat; PMID 8394362)
- Approved drug: amoxapine (antagonist; pKi 7.4; rat; PMID 7908055)
- Approved drug: buspirone (antagonist; pKi 6.4; mouse; PMID 8394987)
- Approved drug: chlorpromazine (antagonist, inverse agonist; pKi 7.6; rat; PMID 7908055)
- Approved drug: chlorpromazine (antagonist, inverse agonist; pKi 7.6; human; PMID 15821958)
- Approved drug: chlorpromazine (antagonist, inverse agonist; pKi 5.3; mouse; PMID 8394987)
- Approved drug: clozapine (antagonist, inverse agonist; pKi 7.4; mouse; PMID 8394987)
- Approved drug: clozapine (antagonist, inverse agonist; pKi 7.2-7.8; human; PMID 15821958, 11414657, 9720804)
- Approved drug: clozapine (antagonist, inverse agonist; pKi 7.2-8.2; rat; PMID 8997630, 7908055, 8394362, 8397408)
- Approved drug: cyproheptadine (antagonist; pKi 7.1-7.5; rat; PMID 8394362, 8397408)
- Approved drug: cyproheptadine (antagonist; pKi 6.9; human; PMID 8226867)
- Approved drug: dihydroergotamine (antagonist; pKi 6.8; rat; PMID 8397408)
- Approved drug: dihydroergotamine (antagonist; pKi 8.0; human; PMID 8226867)
- Approved drug: ergotamine (antagonist; pKi 7.3; mouse; PMID 8394987)
- Approved drug: fluphenazine (antagonist, inverse agonist; pKi 7.9; human; PMID 15821958)
- Approved drug: fluphenazine (antagonist, inverse agonist; pKi 8.1; rat; PMID 7908055)
- Approved drug: haloperidol (antagonist; pKi 6.3-6.6; human; PMID 9298538)
- Approved drug: haloperidol (antagonist; pKi 6.3-6.6; rat; PMID 8997630, 7908055, 8397408)
- Approved drug: haloperidol (antagonist; pKi 6.3; mouse; PMID 8394987)
- Approved drug: iloperidone (antagonist; pKi 7.0; human; PMID 11750183)
- Approved drug: iloperidone (antagonist; pKi 7.7; rat; PMID 8997630)
- Approved drug: ketanserin (antagonist; pKi 6.6-6.7; rat; PMID 8394362)
- Approved drug: ketanserin (antagonist; pKi 6.4; mouse; PMID 8394987)
- Approved drug: ketanserin (antagonist; pKi 5.9-6.5; human; PMID 11414657, 9298538, 8226867, 9720804)
- Approved drug: loxapine (antagonist; pKi 6.8-7.4; rat; PMID 7908055, 8394362)
- Approved drug: lurasidone (antagonist; pKi 9.3; human; PMID 20404009)
- Approved drug: methysergide (antagonist; pKi 7.9; rat; PMID 8394362)
- Approved drug: methysergide (antagonist; pKi 7.9; mouse; PMID 8394987)
- Approved drug: methysergide (antagonist; pKi 7.1-7.8; human; PMID 11414657, 9298538, 8226867)
- Approved drug: mianserin (antagonist; pKi 7.3-7.6; human; PMID 9298538)
- Approved drug: mianserin (antagonist; pKi 7.0; mouse; PMID 8394987)
- Approved drug: mianserin (antagonist; pKi 7.0-7.4; rat; PMID 8394362, 8397408)
- Approved drug: olanzapine (antagonist; pKi 6.8-7.0; rat; PMID 8997630, 7908055)
- Approved drug: olanzapine (antagonist; pKi 6.5; human; PMID 9720804)
- Approved drug: perphenazine (antagonist, inverse agonist; pKi 7.6; rat; PMID 7908055)
- Approved drug: perphenazine (antagonist, inverse agonist; pKi 7.2; human; PMID 15821958)
- Approved drug: pimozide (antagonist, non-selective; pKi 9.3; rat; PMID 7908055)
- Approved drug: risperidone (antagonist, inverse agonist; pKi 8.3-8.7; human; PMID 15821958, 9720804)
- Approved drug: risperidone (antagonist, inverse agonist; pKd 8.9-9.0; rat; PMID 8997630, 7908055)
- Approved drug: sumatriptan (antagonist; pKi 5.7-6.0; human; PMID 9298538, 8226867)
- Approved drug: sumatriptan (antagonist; pKi 6.2-6.6; rat; PMID 8394362, 8397408)
- Approved drug: thioridazine (antagonist, inverse agonist; pKi 7.2; rat; PMID 7908055)
- Approved drug: thioridazine (antagonist, inverse agonist; pKi 7.1; human; PMID 15821958)
- Approved drug: vortioxetine (antagonist, non-selective; pKi 6.3; human; PMID 21486038)
- Approved drug: yohimbine (antagonist; pKi 5.6; human; PMID 8226867)
- Approved drug: ziprasidone (antagonist, inverse agonist; pKi 8.4; human; PMID 15821958)
- Approved drug: zotepine (antagonist, inverse agonist; pKi 8.8; rat; PMID 7908055)
- Approved drug: zotepine (antagonist, inverse agonist; pKi 8.4; human; PMID 15821958)
- (+)-LSD (agonist, full agonist; pKi 8.0; human; PMID 8397408)
- 1-naphthylpiperazine (agonist, full agonist; pKi 7.5-7.7; rat; PMID 8394362)
- 1-naphthylpiperazine (agonist, full agonist; pKi 7.1; human; PMID 8226867)
- 2-MPP (agonist, full agonist; pKi 6.6-6.9; rat; PMID 8394362)
- 5-CT (agonist, full agonist; pKi 9.0-10.0; human; PMID 11414657, 9298538, 8226867, 9720804)
- 5-CT (agonist, full agonist; pKi 9.0; mouse; PMID 8394987)
- 5-CT (agonist, full agonist; pKi 9.5-9.9; rat; PMID 8394362, 8397408)
- 5-MeO-DMT (agonist, full agonist; pKi 7.4-7.7; rat; PMID 8394362)
- 5-MeOT (agonist, full agonist; pKi 8.3-9.5; human; PMID 11414657, 9298538, 8226867)
- 5-MeOT (agonist, full agonist; pKi 8.8-9.2; rat; PMID 8394362, 8397408)
- 5-MeOT (agonist, full agonist; pKi 8.2; mouse; PMID 8394987)
- 8-OH-DPAT (agonist, full agonist; pKi 7.3-7.5; rat; PMID 8394362, 8397408)
- 8-OH-DPAT (agonist, full agonist; pKi 6.3-7.6; human; PMID 11414657, 9298538, 8226867, 9720804)
- 8-OH-DPAT (agonist, full agonist; pKi 6.6; mouse; PMID 8394987)
- m-chlorophenylpiperazine (agonist, full agonist; pKi 6.4-6.6; rat; PMID 8394362)
- AS-19 (agonist, selective; pKi 9.2; human; PMID 23541835)
- DM-1451 (agonist, full agonist; pKi 6.7; rat; PMID 10327430)
- E55888 (agonist, full agonist, selective; pKi 8.6; human; PMID 19118950)
- EMDT (agonist, full agonist; pKi 6.5; human; PMID 10715164)
- LP-12 (agonist, selective; pKi 9.9; human; PMID 17649988)
- LP-211 (agonist, selective; pKi 9.2; rat; PMID 18800769)
- LP-44 (agonist, selective; pKi 9.7; human; PMID 17649988)
- LY344864 (agonist, full agonist; pKi 5.3; human; PMID 9395253)
- OPC 4392 (agonist, full agonist; pKi 7.7; rat; PMID 10327430)
- RU 24969 (agonist, full agonist; pKi 6.9; mouse; PMID 8394987)
- TFMPP (agonist, full agonist; pKi 6.3-6.6; rat; PMID 8394362)
- [125I]LSD (agonist, full agonist; pKd 8.9; rat; PMID 8398139)
- [3H]5-CT (agonist, non-selective; pKd 9.4; human; PMID 10807680)
- [3H]5-HT (agonist, full agonist; pKd 8.1-9.0; human; PMID 9303561, 8226867)
- [3H]LSD (agonist, full agonist; pKd 8.2; rat; PMID 10327430)
- [3H]LSD (agonist, full agonist; pKd 8.5-8.6; human; PMID 9303561)
- bufotenine (agonist, full agonist; pKi 7.0; mouse; PMID 8394987)
- capeserod (agonist, partial agonist; pKi 5.5; human; PMID 12130738)
- dipropyl-5-CT (agonist, full agonist; pKi 8.2-8.4; human; PMID 9298538)
- tryptamine (agonist, full agonist; pKi 6.8; human; PMID 8226867)
- tryptamine (agonist, full agonist; pKi 7.5-7.8; rat; PMID 8394362)
- oleamide (allosteric modulator, negative; pKd 8.6; human; PMID 10571256)
- (+)-butaclamol (antagonist; pKi 7.5; mouse; PMID 8394987)
- (+)-butaclamol (antagonist; pKi 7.0; rat; PMID 8397408)
- 2-bromo-LSD (antagonist; pKi 8.0; mouse; PMID 8394987)
- 2-bromo-LSD (antagonist; pKi 7.5; human; PMID 8226867)
- DR-4004 (antagonist, selective; pKi 8.7; human; PMID 10052959, 12825922)
- EGIS-11150 (antagonist, inverse agonist; pKi 8.1; human; PMID 22824189)
- JNJ-18038683 (antagonist, selective; pKi 8.2; human; PMID 22570363)
- MPDT (antagonist; pKi 6.8; human; PMID 10715164)
- SB 207710 (antagonist; pKi 5.3-5.5; human; PMID 11414657)
- SB 258719 (antagonist, inverse agonist, selective; pKi 7.5; human; PMID 9720804)
- SB269970 (antagonist, selective; pKi 8.6-8.9; human; PMID 10807680)
- SB656104 (antagonist, selective; pKi 8.7; human; PMID 12392747)
- TFMPP (antagonist; pKi 6.3; mouse; PMID 8394987)
- [3H]SB269970 (antagonist, selective; pKd 8.9; human; PMID 10807680)
- cyamemazine (antagonist; pKi 7.2; human; PMID 12527336)
- dihydroergocryptine (antagonist; pKi 7.0; mouse; PMID 8394987)
- dihydroergocryptine (antagonist; pKi 6.5; rat; PMID 8397408)
- fluperlapine (antagonist, inverse agonist; pKi 7.5; human; PMID 15821958)
- fluperlapine (antagonist, inverse agonist; pKi 8.3; rat; PMID 7908055)
- mesulergine (antagonist; pKi 7.6; mouse; PMID 8394987)
- mesulergine (antagonist; pKi 7.5-8.2; human; PMID 11414657, 9298538, 8226867, 9720804)
- mesulergine (antagonist; pKi 7.7-8.2; rat; PMID 8394362)
- metergoline (antagonist; pKi 8.2-8.9; human; PMID 11414657, 9298538, 8226867)
- metergoline (antagonist; pKi 7.5; mouse; PMID 8394987)
- metergoline (antagonist; pKi 7.2-8.7; rat; PMID 8394362, 8397408)
- methiothepin (antagonist; pKi 8.4-9.4; human; PMID 11414657, 9298538, 8226867, 9720804)
- methiothepin (antagonist; pKi 8.2; mouse; PMID 8394987)
- methiothepin (antagonist; pKi 9.0-9.4; rat; PMID 8394362)
- pirenperone (antagonist; pKi 8.2-8.5; human; PMID 9298538)
- ritanserin (antagonist; pKi 6.8-7.4; human; PMID 11414657, 8226867)
- ritanserin (antagonist; pKi 7.7-7.8; rat; PMID 8394362)
- spiperone (antagonist; pKi 7.7-8.0; rat; PMID 7908055, 8397408)
- spiperone (antagonist; pKi 7.2; mouse; PMID 8394987)
- spiperone (antagonist; pKi 7.0-8.0; human; PMID 11414657, 9298538, 8226867)
- tiospirone (antagonist; pKi 9.2; rat; PMID 7908055)

Target: 5-HT7 receptor
Family: 5-Hydroxytryptamine receptors
Genes: human HTR7; mouse Htr7; rat Htr7